8-demethyl-8-(methylamino)riboflavin (cpd33238) in ModelSEED biochemistry

formula C17H21N5O6, charge 0, mass 390.375; SMILES CNc1cc2c(cc1C)nc1c(=O)[nH]c(=O)nc-1n2C[C@H](O)[C@H](O)[C@H](O)CO; InChIKey PWZSYWZSTDXLFL-SCRDCRAPSA-N

Synonyms: 1-deoxy-1-[7-methyl-8-(methylamino)-2,4-dioxo-2H-benzo[g]pteridin-3-id-10(4H)-yl]-D-ribitol; 8-demethyl-8-methylaminoriboflavin(1-)

MetaCyc CPD-19834; ChEBI 136520

Formed in:
- S-Adenosyl-L-methionine + 8-amino-8-demethylriboflavin <=> S-Adenosyl-homocysteine + H+ + 8-demethyl-8-(methylamino)riboflavin (rxn41301)
Consumed in:
- S-Adenosyl-L-methionine + 8-demethyl-8-(methylamino)riboflavin <=> S-Adenosyl-homocysteine + H+ + 8-demethyl-8-(dimethylamino)riboflavin (rxn47131)